A drug group

[Class]
- Cardiovascular agent
- DG01456  Adrenergic receptor agonist

Name of this drug group: beta-Adrenergic receptor agonist
KEGG drug group DG01455

[Members]
- beta1-Adrenergic receptor agonist
- DG00204  Amiodarone
- D02910  Amiodarone (USAN/INN)
- D00636  Amiodarone hydrochloride (JP19/USP)  <JP/US>
- DG00216  Dobutamine
- D03879  Dobutamine (USAN/INN)
- D00632  Dobutamine hydrochloride (JP19/USP)  <JP/US>
- D03880  Dobutamine lactobionate (USAN)
- D03881  Dobutamine tartrate (USAN)
- D02614  Denopamine (JAN/INN)  <JP>
- D03195  Butopamine (USAN/INN)
- D04708  Levdobutamine lactobionate (USAN)
- beta2-Adrenergic receptor agonist
- DG00222  Dopexamine
- D03891  Dopexamine (USAN/INN)
- D03892  Dopexamine hydrochloride (USAN)
- DG00277  Isoxsuprine
- D08092  Isoxsuprine (INN)
- D01748  Isoxsuprine hydrochloride (JP19/USP)  <JP>
- D08093  Isoxsuprine lactate
- DG01044  Orciprenaline
- D08300  Orciprenaline (INN)
- D00685  Metaproterenol sulfate (USP); Orciprenaline sulfate (JP19)
- D04954  Metaproterenol polistirex (USAN)
- DG01045  Albuterol
- D02147  Albuterol (USP)
- D00683  Albuterol sulfate (USP); Salbutamol sulfate (JP19)  <JP/US>
- DG01046  Terbutaline
- D08570  Terbutaline (INN)
- D00688  Terbutaline sulfate (JP19/USP)  <JP/US>
- DG00451  Fenoterol
- D04157  Fenoterol (USAN/INN)
- D01428  Fenoterol hydrobromide (JAN)  <JP>
- D05730  Rimiterol hydrobromide (USAN)
- DG01047  Hexoprenaline
- D08039  Hexoprenaline (INN)
- D02396  Hexoprenaline sulfate (USAN)
- DG01234  Isoetharine
- D04625  Isoetharine (USP); Isoetarine (INN)
- D02093  Isoetharine hydrochloride (USP)
- D04626  Isoetharine mesylate (USP)
- DG01048  Pirbuterol
- D08387  Pirbuterol (INN)
- D00686  Pirbuterol acetate (USAN)
- D01349  Pirbuterol hydrochloride (JAN/USAN)
- DG01049  Tretoquinol
- D08629  Tretoquinol (INN)
- D01978  Trimetoquinol hydrochloride
- D05037  Trimetoquinol hydrochloride hydrate (JP19)  <JP>
- D03402  Carbuterol hydrochloride (USAN)
- DG01050  Tulobuterol
- D02151  Tulobuterol (JP19/INN)  <JP>
- D01362  Tulobuterol hydrochloride (JP19)  <JP>
- DG01051  Salmeterol
- D05792  Salmeterol (USAN/INN)
- D00687  Salmeterol xinafoate (JAN/USP)  <JP/US>
- DG01052  Formoterol
- D07990  Formoterol (INN)
- D01373  Formoterol fumarate (USP)  <US>
- D05277  Formoterol fumarate hydrate (JP19)  <JP/US>
- DG01053  Clenbuterol
- D07713  Clenbuterol (INN)
- D01360  Clenbuterol hydrochloride (JAN/USP)  <JP>
- DG01054  Reproterol
- D08474  Reproterol (INN)
- D05718  Reproterol hydrochloride (USAN)
- DG01055  Procaterol
- D08424  Procaterol (INN)
- D02404  Procaterol hydrochloride (USAN)
- D05366  Procaterol hydrochloride hydrate (JP19)  <JP>
- DG01056  Bitolterol
- D07534  Bitolterol (INN)
- D00684  Bitolterol mesylate (USAN); Bitolterol mesilate (JAN)
- DG01057  Indacaterol
- D09318  Indacaterol (USAN/INN)
- D09319  Indacaterol maleate (JAN/USAN)  <JP>
- D11009  Indacaterol acetate (JAN)
- DG01058  Olodaterol
- D10145  Olodaterol (USAN/INN)
- D10020  Olodaterol hydrochloride (JAN/USAN)  <US>
- D01635  Methoxyphenamine hydrochloride (JAN)
- DG01060  Bambuterol
- D07377  Bambuterol (INN)
- D07489  Bambuterol hydrochloride
- DG00450  Ritodrine
- D02359  Ritodrine (USAN/INN)
- D01263  Ritodrine hydrochloride (JP19/USP)  <JP>
- DG01233  Arformoterol
- D07463  Arformoterol (INN)
- D02981  Arformoterol tartrate (USAN)  <US>
- DG01235  Levalbuterol
- D08124  Levosalbutamol (INN)
- D02281  Levalbuterol hydrochloride (USP)  <US>
- D04701  Levalbuterol sulfate (USAN)
- D04703  Levalbuterol tartrate (USAN)  <US>
- DG01232  Abediterol
- D10219  Abediterol (USAN/INN)
- D10220  Abediterol napadisylate (USAN)
- DG01236  Vilanterol
- D09696  Vilanterol (USAN/INN)
- D09697  Vilanterol trifenatate (JAN/USAN)
- D01589  Mabuterol hydrochloride (JAN)
- D01835  Clorprenaline hydrochloride (JAN/USAN)
- D03587  Colterol mesylate (USAN)
- D05476  Picumeterol fumarate (USAN)
- D05691  Ractopamine hydrochloride (USP)
- D05832  Sibenadet hydrochloride (USAN)
- D06374  Zinterol hydrochloride (USAN)
- D08945  Milveterol hydrochloride (USAN)
- beta3-Adrenergic receptor agonist
- D10533  Umeclidinium bromide and vilanterol  <JP/US>
- D09535  Mirabegron (JAN/USAN/INN)  <JP/US>
- DG01237  Amibegron
- D08850  Amibegron (USAN/INN)
- D08851  Amibegron hydrochloride (USAN)
- D02702  Talibegron hydrochloride (USAN)
- D05879  Solabegron hydrochloride (USAN)
- D09344  Fasobegron (INN)
- D09732  Ritobegron ethyl hydrochloride (JAN)
- Isoprenaline
- D08090  Isoprenaline (INN)
- D01390  Isoproterenol hydrochloride (USP); dl-Isoprenaline hydrochloride (JAN)  <JP/US>
- D02066  Isoproterenol sulfate (USP); Isoprenaline sulfate (JAN)
- D02150  l-Isoprenaline hydrochloride (JP19)  <JP>
- D05606  Prenalterol hydrochloride (USAN)
- D02976  Arbutamine hydrochloride (USAN)
- D03502  Cimaterol (USAN/INN)
